Cadmium Chloride
Dicentrarchus labrax, Comparative Toxicogenomics Database, MeSH D019256

Cadmium Chloride results in increased expression of mRNA:
- BAX, CAT, HSP70, MT (PMID 27041665)
- GSR, PRDX1, SOD1 (PMID 26976014)

Cadmium Chloride affects the expression of mRNA:
- ABCC1, ABCC2 (PMID 30041384)

Cadmium Chloride results in decreased expression of mRNA:
- IL1B (PMID 27041665)

Effects on cell and tissue processes:
- Cadmium Chloride results in increased apoptotic process, in Brain, Cell Line, Transformed (PMID 27746373)
- Cadmium Chloride affects mitotic cell cycle process, in Brain, Cell Line, Transformed (PMID 27746373)
- Cadmium Chloride results in increased positive regulation of cell death, in Leukocytes, Cells, Cultured (PMID 27041665)
- Cadmium Chloride results in increased positive regulation of cell death, in Erythrocytes, Cells, Cultured (PMID 26976014)
- Cadmium Chloride results in increased reactive oxygen species biosynthetic process, in Brain, Cell Line, Transformed (PMID 27746373)
